LINC02314 (Homo sapiens): relations recorded in Comparative Toxicogenomics Database

LINC02314 is affected by aflatoxin B1 [PMID 30157460].